Pathway figure: The pathway of polyamine synthesis
Paper: Serum levels of polyamine synthesis enzymes increase in diabetic patients with breast cancer. V Kenan Çelik, et al. Endocr Connect. 2017 Nov;6(8):574-579. PMC5636939, Figure 1
Possible Homo sapiens genes, matched automatically to the figure's text: AZIN2

Caption: The pathway of polyamine synthesis. ADC, Arginine decarboxylase; ODC, Ornithine decarboxylase; SPDS, Spermidine synthase; SPMS, Spermine synthase.
